Regulated entity: HTRA2
Type: protein
Organism: Homo sapiens
Identifier: O43464
Protein name: Serine protease HTRA2, mitochondrial

Curated causal relations that act on it:
- BAK1 (Bcl-2 homologous antagonist/killer) up-regulates HTRA2 (indirect).
  Evidence (PMID 21210296; Homo sapiens): Permeabilization of the outer mitochondrial membrane allows the leakage of at least five apoptotic mediators from the mitochondrial intermembrane space, such as cyt c, (diablo/diablo), htra2/omi, apoptosis-inducing factors (aif), and endonuclease g. Such modifications result in their activation and translocation to outer mitochondrial membrane (omm) which helps it to interact with multidomain pro-apototic members, bax/baklike proteins, leading to their oligomerization and formation of pore.
- CDK5 (Cyclin-dependent kinase 5) up-regulates HTRA2 by phosphorylation at Ser400 (IHKVILGsPAHRAGL).
  Evidence (PMID 21701498; Homo sapiens): Here we report that cyclin-dependent kinase-5 (cdk5), a kinase implicated in the pathogenesis of several neurodegenerative diseases, is responsible for phosphorylating htra2 at s400.We have shown previously that phosphomimetic mutants of htra2 at s400 result in increased proteolytic activity and contribute to enhanced resistance to mitochondrial stress
- PINK1 (Serine/threonine-protein kinase PINK1, mitochondrial) up-regulates HTRA2 by phosphorylation at Ser142 (VPSPPPAsPRSQYNF).
  Evidence (PMID 17906618; Homo sapiens): Htra2 is phosphorylated on activation of the p38 pathway, occurring in a pink1-dependent mannerwe suggest that pink1-dependent phosphorylation of htra2 might modulate its proteolytic activity, thereby contributing to an increased resistance of cells to mitochondrial stress.
- BAK1 (Bcl-2 homologous antagonist/killer) up-regulates HTRA2 by relocalization.
  Evidence (PMID 14585074; Homo sapiens; Translocation from Mitochondria to Cytosol): Bax and/or bak-mediated release of pro-apoptotic mediators including smac/diablo and omi
- BAX (Apoptosis regulator BAX) up-regulates HTRA2 by relocalization.
  Evidence (PMID 14585074; Homo sapiens; Translocation from Mitochondria to Cytosol): Bax and/or bak-mediated release of pro-apoptotic mediators including smac/diablo and omi
- BCL2 (Apoptosis regulator Bcl-2) down-regulates HTRA2 (indirect).
  Evidence (PMID 14585074; Homo sapiens): Bcl- confers protection to apoptosis by interference with bax/bak-mediated release of the pro-apoptotic mitochodrial factors smac/diablo and htra2/omi
- AKT (protein family: AKT1, AKT2, AKT3) down-regulates HTRA2 by phosphorylation at Ser212 (RVRVRLLsGDTYEAV).
  Evidence (PMID 17311912; Homo sapiens): Akt attenuation of the serine protease activity of htra2/omi through phosphorylation of serine 212
- AKT1 (RAC-alpha serine/threonine-protein kinase) down-regulates HTRA2 by phosphorylation at Ser212 (RVRVRLLsGDTYEAV).
  Evidence (PMID 17311912; Homo sapiens): Akt attenuation of the serine protease activity of htra2/omi through phosphorylation of serine 212
- AKT2 (RAC-beta serine/threonine-protein kinase) down-regulates HTRA2 by phosphorylation at Ser212 (RVRVRLLsGDTYEAV).
  Evidence (PMID 17311912; Homo sapiens): Akt attenuation of the serine protease activity of htra2/omi through phosphorylation of serine 212
- AREL1 (Apoptosis-resistant E3 ubiquitin protein ligase 1) destabilizes HTRA2 by ubiquitination.
  Evidence (PMID 23479728; Homo sapiens): Furthermore, the ubiquitination and degradation of SMAC, HtrA2, and ARTS were significantly enhanced in AREL1-expressing cells following apoptotic stimulation, indicating that AREL1 binds to and ubiquitinates cytosolic but not mitochondria-associated forms of IAP antagonists